UBE2N (Homo sapiens): relations recorded in Comparative Toxicogenomics Database
This database curates links between chemicals and genes. Its gene-to-gene pairs are inferred by rule, often only because both genes are linked to the same chemical, so the cited papers may not show a direct effect.

UBE2N has its expression controlled by TP53 [PMID 16966095].
UBE2N has its state changed by AQP7 [PMID 11972053, 32406909]; AQP9 [PMID 11972053, 19341753, 32406909]; AS3MT [PMID 28537708, 32406909]; CTSL [PMID 23968587, 32406909]; GSTO1 [PMID 16930657, 32406909]; PNP [PMID 12928150, 19248796, 32406909]; SLCO1B1 [PMID 16479312, 32406909].
UBE2N is affected by 2-amino-14,16-dimethyloctadecan-3-ol [PMID 32044396]; Arsenic [PMID 24525453]; CD437 [PMID 12958071]; CGP 52608 [PMID 28238834]; Gold [PMID 25523186]; Mercury [PMID 16823088]; all-trans-retinoic acid [PMID 23724009]; arsenite(3-) [PMID 32406909]; atrazine [PMID 22378314]; benzo[a]pyrene [PMID 20064835, 24464499, 27901495]; bisphenol A [PMID 25181051, 26063408, 29275510, 30903817, 33221593, 34186270]; butyric acid [PMID 34581912]; cadmium dichloride [PMID 24527689]; chloropicrin [PMID 28476498]; cisplatin [PMID 21858171, 27594783]; cobalt dichloride [PMID 19376846]; copper(II) sulfate [PMID 19549813]; coumestrol [PMID 19167446]; cyclosporin A [PMID 25562108]; diethylstilbestrol [PMID 36621641]; diuron [PMID 35967413]; doxorubicin [PMID 29803840]; geraniol [PMID 27683099]; isobutanol [PMID 29432896]; ivermectin [PMID 32959892].
UBE2N is affected by methyl methanesulfonate [PMID 23649840]; methylmercury chloride [PMID 23103053, 28001369]; ozone [PMID 23033980]; piroxicam [PMID 21858171]; rotenone [PMID 18191903]; sodium arsenite [PMID 28595984, 34032870]; sunitinib [PMID 31533062]; temozolomide [PMID 31758290]; thapsigargin [PMID 22378314]; tunicamycin [PMID 22378314]; valproic acid [PMID 23179753, 25979313]; vorinostat [PMID 27188386].
UBE2N is in a complex with G3BP1; RORA.